TPS EGF Response Pathway Model
Synthesizing Signaling Pathways from Temporal Phosphoproteomic Data. Ali Sinan Kӧksal, et al. Cell Rep. 2018 Sep 25;24(13):3607-3618. PMC6295338, F3

Zoomed regions of the full TPS pathway model visualized with Cytoscape ().(A) The EGFR subnetwork (EGFR, GRB2, CBL, and all their direct neighbors) depicts the proteins that first react to EGF stimulation. A substantial portion (18 of 38 proteins) is known to be associated with EGFR signaling. Green and red edges depict activation and inhibition, respectively. Gray edges that terminate in a circle indicate that the interaction is used in the same direction in all possible pathway models, but the sign is ambiguous. Thin, undirected edges are used in different directions in different valid pathway models. Thick, rounded borders show which proteins are present in one or more reference EGFR pathways. Node annotations are detailed in (B).(B) Line graphs on each protein node show the temporal peptide phosphorylation changes relative to the pre-stimulation level on a log2 scale. Multiple lines indicate multiple observed phosphopeptides for that protein, where black lines denote statistically significant phosphorylation changes and gray lines indicate insignificant changes. Proteins without line graphs are connective Steiner nodes inferred by PCSF. Colored boxes summarize the TPS inferred activity state across peptides at each time point. Red indicates activation, blue inhibition, gray ambiguity, and white inactivity.(C) The subnetwork surrounding MAPK1 and MAPK3. TPS correctly determines that MAP2K1 is the kinase that controls both MAPK1 and MAPK3, even though it is not observed in the mass spectrometry data.See also , , and and .

Possible Homo sapiens genes, matched automatically to the figure's text: EGF, ATXN2, CBLB, BCLAF1, EPN1, AKAP12, EGFR, TOM1L1, HGS, MAP2K1, RNF213, PRKACA, ATP1A1, ABI1, MAPK3, PTK2, RUNX1, MAPK1, CSNK2A1, PTPN18, PAG1, INPPL1, CD2AP, PAK1, DOCK4, SPRY1, ERF, PRPSAP1, IRS4, GRB2, ARHGEF7, CBL, CIITA, WIPF2, TUBA1A, EPHA2, SHC1, MAPK9, PLCG1, FGR, WASL, CRKL, ACTB, PTPRA, TXN2
